A KEGG ortholog group

[Pathways]
  Quorum sensing (map02024)
  Protein export (map03060)
  Bacterial secretion system (map03070)

[Functional classification]
  KEGG Orthology (KO) > Brite Hierarchies > Protein families: signaling and cellular processes > Secretion system
  Secretion system > Sec (secretion) system > Prokaryotic Sec-SRP core components

This ortholog is preprotein translocase subunit SecE.
KEGG ortholog K03073
Symbol: secE

[Genes in model organisms]
  Escherichia coli K-12 MG1655: secE
  Bacillus subtilis subsp. subtilis 168: secE
  Mycobacterium tuberculosis H37Rv: secE1
  Pseudomonas aeruginosa PAO1: secE
  Synechocystis sp. PCC 6803: secE

[Cross-references]
  COG: COG0690
  TC: 3.A.5.1 3.A.5.2

[References]
  Flower AM. The SecY translocation complex: convergence of genetics and structure. Trends Microbiol 15:203-10 (2007) doi:10.1016/j.tim.2007.03.001
  Froderberg L et al. Targeting and translocation of two lipoproteins in Escherichia coli via the SRP/Sec/YidC pathway. J Biol Chem 279:31026-32 (2004) doi:10.1074/jbc.M403229200
